Pathway figure: Cross-Kingdom Activation of Vibrio Toxins by ADP-Ribosylation Factor Family GTPases
Paper: Cross-Kingdom Activation of Vibrio Toxins by ADP-Ribosylation Factor Family GTPases. Alfa Herrera, et al. J Bacteriol. 2020 Dec;202(24):e00278-20. PMC7685564, F1
Automatic matches of the figure's words to Homo sapiens gene names (unchecked): CFTR, ARF6, ARF1, CPD

Caption: Schematic of Vibrio effectors activated by ARFs. ARFs cycle off and on membranes, depending on their nucleotide-bound state and are mediated by guanine nucleotide exchange factors (GEFs) and GTPase-activating proteins (GAPs) that alter myristoyl group exposure. Cholera toxin (CT) is endocytosed by host cells and moves along the retrograde trafficking pathway to release its active component, subunit A1, into the cytosol. At the plasma membrane, ARF6-GTP stimulates A1 to undergo a conformational change that exposes its ADP-ribosyltransferase active site. A1 ADP-ribosylation of the stimulatory G protein α subunit (Gsα) constitutively activates adenylyl cyclase (AC) to increase cAMP levels, which activates the cystic fibrosis transmembrane conductance regulator (CFTR) to transport chloride out of the cell. Effector domains of multifunctional autoprocessing repeats-in-toxin (MARTX) polypeptides are translocated across host membranes by pores formed from their N- and C-terminal repeats. Within cells, the cysteine protease domain (CPD) autoprocesses the large polypeptide into individual effectors. However, the CPD does not cleave in front of makes caterpillars floppy (MCF) or domain X (DmX) and therefore leaves effector modules instead of individual effectors. At the Golgi apparatus, ARF1-GTP stimulates the autoprocessing activity of MCF and DmX, and they are released as individual effectors. The Golgi stacks and endoplasmic reticulum were drawn using Servier Medical Art, which is licensed under a CC BY 3.0 license.
